Breakdown of the nuclear lamina
Signed pathway graph from Reactome. Organism: Homo sapiens.

UniProt:P02545-1 LMNA activates or gives rise to (+) UniProt:P02545-1 LMNA subunit 1 230 1-230; UniProt:P02545-1 LMNA subunit 231 664 231-664
active caspase-6 activates or gives rise to (+) LMNB1; UniProt:P02545-1 LMNA subunit 231 664 231-664
LMNB1 activates or gives rise to (+) LMNB1

Genes (2): LMNA, LMNB1